Pathway: 5-phospho-alpha-D-ribose 1-diphosphate biosynthesis
Organism: Agrobacterium fabrum (strain C58 / ATCC 33970) (Agrobacterium tumefaciens (strain C58))

Class: Metabolic intermediate biosynthesis

Sub-pathway: 5-phospho-alpha-D-ribose 1-diphosphate from D-ribose 5-phosphate (route I)
Step 1 of 1: Ribose-phosphate pyrophosphokinase, gene prs (Atu2218), UniProt Q8UDA9, EC 2.7.6.1
  D-ribose 5-phosphate + ATP = 5-phospho-alpha-D-ribose 1-diphosphate + AMP + H(+) [RHEA:15609]
  Cofactors: Mg(2+)
  Location: Cytoplasm
  Evidence for the pathway: by sequence model

Sub-pathway: 5-phospho-alpha-D-ribose 1-diphosphate from D-ribose 5-phosphate (route II)
Step 3 of 3: Ribose 1,5-bisphosphate phosphokinase PhnN, gene phnN (Atu0168), UniProt A9CKM5, EC 2.7.4.23
  alpha-D-ribose 1,5-bisphosphate + ATP = 5-phospho-alpha-D-ribose 1-diphosphate + ADP [RHEA:20109]
  Evidence for the pathway: by sequence model
